MIR3682 (Homo sapiens): relations recorded in Comparative Toxicogenomics Database

MIR3682 is affected by Lactic Acid [PMID 30851411]; cyclosporin A [PMID 27989131]; methylmercury chloride [PMID 28001369]; phenylmercury acetate [PMID 26272509]; trichostatin A [PMID 26272509]; valproic acid [PMID 29154799].